Traip: innate immunity interactions
Curated in InnateDB. Organism: Mus musculus.

Complex of 3 interactors (ubiquitination; Traip as enzyme, Traip as enzyme target, UBE2D1 as enzyme). enzymatic study, PMID 17544371
Complex of 3 interactors (ubiquitination; Traip as enzyme, Traip as enzyme target, UBE2D2 as enzyme). enzymatic study, PMID 17544371
Complex of 3 interactors (ubiquitination; Traip as enzyme, Traip as enzyme target, UBE2D3 as enzyme). enzymatic study, PMID 17544371
TRAF1 physically interacts with Traip (physical interaction). pull down, kidney cell line, PMID 17544371
TRAF3 physically interacts with Traip (physical interaction). pull down, kidney cell line, PMID 17544371
Traf2 physically interacts with Traip (physical interaction). pull down, kidney cell line, PMID 17544371
Traf6 physically interacts with Traip (physical interaction). pull down, kidney cell line, PMID 17544371
Traip physically interacts with Traf5 (physical interaction). pull down, kidney cell line, PMID 17544371
Ubiquitination reaction involving UBE2D1 and Traip (ubiquitination). enzymatic study, PMID 17544371
Ubiquitination reaction involving UBE2D2 and Traip (ubiquitination). enzymatic study, PMID 17544371
Ubiquitination reaction involving UBE2D3 and Traip (ubiquitination). enzymatic study, PMID 17544371